Phosphorothioate Oligonucleotides
Mus musculus, Comparative Toxicogenomics Database, MeSH D054735

Interactions in context:
- Phosphorothioate Oligonucleotides inhibits the reaction [Paraquat results in increased expression of and results in increased secretion of IL1B protein] (PMID 28363843)
- Phosphorothioate Oligonucleotides inhibits the reaction [Paraquat results in increased expression of IL1B mRNA] (PMID 28363843)
- Phosphorothioate Oligonucleotides inhibits the reaction [Paraquat results in increased expression of IRAK4 protein modified form] (PMID 28363843)
- Phosphorothioate Oligonucleotides inhibits the reaction [Paraquat results in increased expression of MYD88 protein] (PMID 28363843)
- Phosphorothioate Oligonucleotides inhibits the reaction [Paraquat results in increased expression of RELA protein modified form] (PMID 28363843)
- Phosphorothioate Oligonucleotides inhibits the reaction [Paraquat results in increased expression of and results in increased secretion of TNF protein] (PMID 28363843)
- Phosphorothioate Oligonucleotides inhibits the reaction [Paraquat results in increased expression of TNF mRNA] (PMID 28363843)
